Curated chemical-gene interactions, Comparative Toxicogenomics Database
Organism: organism not stated

The compound results in decreased activity of protein:
- ECE1 (PMID 16364833)

Compound: CGS 35066 (MeSH C404932)
